L-fucose mutarotase
Rhea reaction RHEA:25580

Enzyme classification: EC 5.1.3.29, L-fucose mutarotase
Equation: alpha-L-fucose = beta-L-fucose
Left side:
- alpha-L-fucose [α-L-fucose]: CHEBI:42548; formula C6H12O5, charge 0; SMILES C[C@@H]1O[C@@H](O)[C@@H](O)[C@H](O)[C@@H]1O
Right side:
- beta-L-fucose [β-L-fucose]: CHEBI:42589; formula C6H12O5, charge 0; SMILES C[C@@H]1O[C@H](O)[C@@H](O)[C@H](O)[C@@H]1O
Reaction SMILES (left to right): C[C@@H]1O[C@@H](O)[C@@H](O)[C@H](O)[C@@H]1O>>C[C@@H]1O[C@H](O)[C@@H](O)[C@H](O)[C@@H]1O
Status: approved, chemically balanced.
Gene Ontology function: GO:0036373 L-fucose mutarotase activity
Cross-references: Reactome R-HSA-6787677.3; EcoCyc RXN0-5298; MetaCyc RXN0-5298

Enzymes curated in Swiss-Prot (60 proteins, 60 organisms):
- Escherichia coli (strain K12): fucU, L-fucose mutarotase (P0AEN8; experimental; PMID:15060078, PMID:19524593)
- Homo sapiens (Human): FUOM, Fucose mutarotase (A2VDF0; experimental; PMID:17602138)
- Mus musculus (Mouse): Fuom, Fucose mutarotase (Q8R2K1; experimental; PMID:17602138, PMID:19524593)
- Xanthomonas campestris pv. campestris (strain ATCC 33913 / DSM 3586 / NCPPB 528 / LMG 568 / P 25): XCC4070, L-fucose mutarotase (Q8P3K1; experimental; PMID:17144652)
- Actinobacillus pleuropneumoniae serotype 3 (strain JL03): fucU, L-fucose mutarotase (B0BSB3; by sequence model)
- Actinobacillus pleuropneumoniae serotype 5b (strain L20): fucU, L-fucose mutarotase (A3N2Y4; by sequence model)
- Actinobacillus pleuropneumoniae serotype 7 (strain AP76): fucU, L-fucose mutarotase (B3H2T2; by sequence model)
- Bos taurus (Bovine): FUOM, Fucose mutarotase (Q0P563; by similarity)
- Citrobacter koseri (strain ATCC BAA-895 / CDC 4225-83 / SGSC4696): fucU, L-fucose mutarotase (A8AP17; by sequence model)
- Danio rerio (Zebrafish) (Brachydanio rerio): fuom, Fucose mutarotase (Q7ZZ03)
- Escherichia coli (strain 55989 / EAEC): fucU, L-fucose mutarotase (B7LEY4; by sequence model)
- Escherichia coli (strain ATCC 8739 / DSM 1576 / NBRC 3972 / NCIMB 8545 / WDCM 00012 / Crooks): fucU, L-fucose mutarotase (B1IU37; by sequence model)
- Escherichia coli (strain K12 / DH10B): fucU, L-fucose mutarotase (B1XDL3; by sequence model)
- Escherichia coli (strain K12 / MC4100 / BW2952): fucU, L-fucose mutarotase (C4ZZV9; by sequence model)
- Escherichia coli (strain SE11): fucU, L-fucose mutarotase (B6I6K2; by sequence model)
- Escherichia coli (strain SMS-3-5 / SECEC): fucU, L-fucose mutarotase (B1LQZ8; by sequence model)
- Escherichia coli (strain UTI89 / UPEC): fucU, L-fucose mutarotase (Q1R7N6; by sequence model)
- Escherichia coli O127:H6 (strain E2348/69 / EPEC): fucU, L-fucose mutarotase (B7UHM0; by sequence model)
- Escherichia coli O139:H28 (strain E24377A / ETEC): fucU, L-fucose mutarotase (A7ZQP8; by sequence model)
- Escherichia coli O157:H7: fucU, L-fucose mutarotase (P0AEP0; by sequence model)
- Escherichia coli O157:H7 (strain EC4115 / EHEC): fucU, L-fucose mutarotase (B5Z4C4; by sequence model)
- Escherichia coli O17:K52:H18 (strain UMN026 / ExPEC): fucU, L-fucose mutarotase (B7N738; by sequence model)
- Escherichia coli O1:K1 / APEC: fucU, L-fucose mutarotase (A1AEZ1; by sequence model)
- Escherichia coli O45:K1 (strain S88 / ExPEC): fucU, L-fucose mutarotase (B7MLC5; by sequence model)
- Escherichia coli O6:H1 (strain CFT073 / ATCC 700928 / UPEC): fucU, L-fucose mutarotase (P0AEN9; by sequence model)
- Escherichia coli O6:K15:H31 (strain 536 / UPEC): fucU, L-fucose mutarotase (Q0TE55; by sequence model)
- Escherichia coli O7:K1 (strain IAI39 / ExPEC): fucU, L-fucose mutarotase (B7NVV2; by sequence model)
- Escherichia coli O8 (strain IAI1): fucU, L-fucose mutarotase (B7LXM0; by sequence model)
- Escherichia coli O81 (strain ED1a): fucU, L-fucose mutarotase (B7MZA0; by sequence model)
- Escherichia coli O9:H4 (strain HS): fucU, L-fucose mutarotase (A8A3T9; by sequence model)
- Glaesserella parasuis serovar 5 (strain SH0165) (Haemophilus parasuis): fucU, L-fucose mutarotase (B8F6Y2; by sequence model)
- Haemophilus influenzae (strain 86-028NP): fucU, L-fucose mutarotase (Q4QMI4; by sequence model)
- Haemophilus influenzae (strain ATCC 51907 / DSM 11121 / KW20 / Rd): fucU, L-fucose mutarotase (P44778; by sequence model)
- Haemophilus influenzae (strain PittEE): fucU, L-fucose mutarotase (A5UAS6; by sequence model)
- Haemophilus influenzae (strain PittGG): fucU, L-fucose mutarotase (A5UHL6; by sequence model)
- Histophilus somni (strain 129Pt) (Haemophilus somnus): fucU, L-fucose mutarotase (Q0I5M5; by sequence model)
- Histophilus somni (strain 2336) (Haemophilus somnus): fucU, L-fucose mutarotase (B0US22; by sequence model)
- Klebsiella pneumoniae subsp. pneumoniae (strain ATCC 700721 / MGH 78578): fucU, L-fucose mutarotase (A6TD85; by sequence model)
- Klebsiella variicola (strain 342) (Klebsiella pneumoniae): fucU, L-fucose mutarotase (B5XUY2; by sequence model)
- Salmonella agona (strain SL483): fucU, L-fucose mutarotase (B5F4S5; by sequence model)
- Salmonella arizonae (strain ATCC BAA-731 / CDC346-86 / RSK2980): fucU, L-fucose mutarotase (A9MSA4; by sequence model)
- Salmonella choleraesuis (strain SC-B67): fucU, L-fucose mutarotase (Q57KD8; by sequence model)
- Salmonella dublin (strain CT_02021853): fucU, L-fucose mutarotase (B5FTY3; by sequence model)
- Salmonella enteritidis PT4 (strain P125109): fucU, L-fucose mutarotase (B5QWR2; by sequence model)
- Salmonella gallinarum (strain 287/91 / NCTC 13346): fucU, L-fucose mutarotase (B5RDV6; by sequence model)
- Salmonella heidelberg (strain SL476): fucU, L-fucose mutarotase (B4TGN5; by sequence model)
- Salmonella newport (strain SL254): fucU, L-fucose mutarotase (B4T4X3; by sequence model)
- Salmonella paratyphi A (strain AKU_12601): fucU, L-fucose mutarotase (B5BF33; by sequence model)
- Salmonella paratyphi A (strain ATCC 9150 / SARB42): fucU, L-fucose mutarotase (Q5PEK7; by sequence model)
- Salmonella paratyphi B (strain ATCC BAA-1250 / SPB7): fucU, L-fucose mutarotase (A9N2J4; by sequence model)
- Salmonella paratyphi C (strain RKS4594): fucU, L-fucose mutarotase (C0PXG7; by sequence model)
- Salmonella schwarzengrund (strain CVM19633): fucU, L-fucose mutarotase (B4TUJ9; by sequence model)
- Salmonella typhi: fucU, L-fucose mutarotase (Q8Z427; by sequence model)
- Salmonella typhimurium (strain LT2 / SGSC1412 / ATCC 700720): fucU, L-fucose mutarotase (Q8ZMC4; by sequence model)
- Shigella boydii serotype 18 (strain CDC 3083-94 / BS512): fucU, L-fucose mutarotase (B2TZD0; by sequence model)
- Shigella boydii serotype 4 (strain Sb227): fucU, L-fucose mutarotase (Q31XI7; by sequence model)
- Shigella dysenteriae serotype 1 (strain Sd197): fucU, L-fucose mutarotase (Q32CB4; by sequence model)
- Shigella flexneri: fucU, L-fucose mutarotase (Q83QC7; by sequence model)
- Shigella flexneri serotype 5b (strain 8401): fucU, L-fucose mutarotase (Q0T156; by sequence model)
- Shigella sonnei (strain Ss046): fucU, L-fucose mutarotase (Q3YY53; by sequence model)

Literature: PMID:15060078, PMID:12738765
